Relations of Homo sapiens GNA11 in Comparative Toxicogenomics Database, through Pathway Commons

GNA11 is affected by Arsenic [PMID 21291286]; Arsenic Trioxide [PMID 22521957]; Bisphenol B [PMID 34186270]; Nor-9-carboxy-delta9-THC [PMID 30521419]; aflatoxin B1 [PMID 30157460]; aristolochic acid A [PMID 33212167]; arsenite(3-) [PMID 23974009]; atrazine [PMID 22378314, 25929836]; benzo[a]pyrene [PMID 20106945]; benzo[a]pyrene diol epoxide I [PMID 19150397]; bisphenol A [PMID 31601247, 31675489]; bisphenol F [PMID 34186270]; butan-1-ol [PMID 29432896]; cisplatin [PMID 27594783]; doxorubicin [PMID 29803840]; fulvestrant [PMID 31601247]; ivermectin [PMID 32959892]; methyl methanesulfonate [PMID 23649840]; sodium arsenite [PMID 34032870]; tert-butyl hydroperoxide [PMID 15336504]; urethane [PMID 28818685]; valproic acid [PMID 23179753, 23665938, 25979313, 29154799].